keto-meroacid-2-ACP (cpd16955) in ModelSEED biochemistry

formula C69H131N2O9PRS, charge -1, mass 1195.0

Formed in:
- S-Adenosyl-L-methionine + 19-keto-cis-41-C57oyl-ACP <=> S-Adenosyl-homocysteine + H+ + keto-meroacid-2-ACP (rxn13479)
Consumed in:
- AMP + 2 H+ + keto-meroacid-2-ACP <=> ACP + keto-meroacid-2-AMP (rxn13470)